Organism: Escherichia coli K-12 MG1655
EC: 2.4.1.21
General function: Involved in biosynthetic process
Specific function: Synthesizes alpha-1,4-glucan chains using ADP-glucose

Reactions
ADP-Glucose => ADP + Glycogen + Hydrogen ion (PMID 21988831)
ADP-Glucose + Amylose <=> Amylose + Adenosine diphosphate + ADP
a 1,4-α-D-glucan + ADP-Glucose <=> ADP + a 1,4-α-D-glucan
ADP-Glucose + (1,4-alpha-D-glucosyl)(n) => ADP + (1,4-alpha-D-glucosyl)(n+1)

Pathways
Secondary metabolites: Trehalose Biosynthesis and Metabolism (PW000968); Starch and sucrose metabolism (PW000941)

Metabolites
1,4-alpha-D-glucan; ADP; ADP-Glucose; Amylose; Glycogen; Hydrogen ion

Gene Ontology
Function: catalytic activity; glucosyltransferase activity; starch synthase activity; transferase activity; transferase activity, transferring glycosyl groups; transferase activity, transferring hexosyl groups
Process: biosynthetic process; carbohydrate metabolic process; cellular glucan metabolic process; glucan biosynthetic process; glucan metabolic process; metabolic process; polysaccharide metabolic process; primary metabolic process

References
PMID 6300111, PMID 9278503, PMID 16738553, PMID 1644773, PMID 3097003

Protein: Glycogen synthase (glgA, b3429, UniProt P0A6U8); also called Starch [bacterial glycogen] synthase